EC 2.3.1.249: spermidine dicoumaroyl transferase (BRENDA)
Reaction: 2 4-coumaroyl-CoA + spermidine = 2 CoA + N1,N8-bis(4-coumaroyl)-spermidine
Class: Transferases > Acyltransferases > Transferring groups other than aminoacyl groups
Synonyms: BAHD acyl transferase, SCT, spermidine coumaroyl CoA acyltransferase

Protein in Arabidopsis thaliana: SCT (Q8GYW8) (gene At2g25150) [Luo 2009]
Natural substrates and products in Arabidopsis thaliana: 2 4-coumaroyl-CoA + spermidine -> 2 CoA + N1,N8-bis(4-coumaroyl)-spermidine (the enzyme shows spermidine coumaroyl CoA acyltransferase activity both in vitro and in vivo) [Luo 2009]
Substrates and products in Arabidopsis thaliana: 2 4-coumaroyl-CoA + spermidine -> 2 CoA + N1,N8-bis(4-coumaroyl)-spermidine (the enzyme shows spermidine coumaroyl CoA acyltransferase activity both in vitro and in vivo and is absolutely specific for 4-coumaroyl-CoA and spermidine) [Luo 2009]; no activity with acyl donors sinapoyl-CoA, caffeoyl-CoA, and feruloyl-CoA, and also no activity with acyl acceptors putrescine, cadaverine, spermine, agmatine, and tyramine [Luo 2009]
KM in Arabidopsis thaliana: 0.0106 mM for 4-coumaroyl-CoA (pH 7.3, 30°C, recombinant His6-tagged enzyme) [Luo 2009]; 0.0527 mM for spermidine (pH 7.3, 30°C, recombinant His6-tagged enzyme) [Luo 2009]
kcat in Arabidopsis thaliana: 3.1 s-1 for spermidine (pH 7.3, 30°C, recombinant His6-tagged enzyme) [Luo 2009]; 3.4 s-1 for 4-coumaroyl-CoA (pH 7.3, 30°C, recombinant His6-tagged enzyme) [Luo 2009]
Function in Arabidopsis thaliana: evolution (the enzyme is a member of the BAHD acyltransferase family) [Luo 2009]
Source tissue in Arabidopsis thaliana: root (the enzyme is expressed specifically in roots) [Luo 2009]
pH optimum in Arabidopsis thaliana: 7.3 (assay at) [Luo 2009]
Temperature optimum in Arabidopsis thaliana: 30 °C (assay at) [Luo 2009]
Cloning in Arabidopsis thaliana: gene At2g25150, quantitative real-time RT-PCR expression analysis, recombinant expression of His6-tagged enzyme in Escherichia coli strain BL21 Rosetta (DE3) pLysS [Luo 2009]
Purification in Arabidopsis thaliana: recombinant His6-tagged enzyme from Escherichia coli strain BL21 Rosetta (DE3) pLysS by nickel affinity chromatography and desalting gel filtration [Luo 2009]
Names used in Arabidopsis thaliana: BAHD acyl transferase [Luo 2009]; SCT [Luo 2009]; spermidine coumaroyl CoA acyltransferase [Luo 2009]

Protein in Arabidopsis thaliana Col-0: SCT (Q8GYW8) (gene At2g25150) [Luo 2009]
Natural substrates and products in Arabidopsis thaliana Col-0: 2 4-coumaroyl-CoA + spermidine -> 2 CoA + N1,N8-bis(4-coumaroyl)-spermidine (the enzyme shows spermidine coumaroyl CoA acyltransferase activity both in vitro and in vivo) [Luo 2009]
Substrates and products in Arabidopsis thaliana Col-0: 2 4-coumaroyl-CoA + spermidine -> 2 CoA + N1,N8-bis(4-coumaroyl)-spermidine (the enzyme shows spermidine coumaroyl CoA acyltransferase activity both in vitro and in vivo and is absolutely specific for 4-coumaroyl-CoA and spermidine) [Luo 2009]; no activity with acyl donors sinapoyl-CoA, caffeoyl-CoA, and feruloyl-CoA, and also no activity with acyl acceptors putrescine, cadaverine, spermine, agmatine, and tyramine [Luo 2009]

References:
[Luo 2009] Luo, J.; Fuell, C.; Parr, A.; Hill, L.; Bailey, P.; Elliott, K.; Fairhurst, S.A.; Martin, C.; Michael, A.J. A novel polyamine acyltransferase responsible for the accumulation of spermidine conjugates in Arabidopsis seed (2009), Plant Cell, 21, 318-333.